GABRB2: pathway-derived functional interactions
Reactome functional interaction network. Organism: Homo sapiens.

GABRB2 is functionally linked, without direction, to [same complex, shared input] ERBB4, NPTN, NRG2.
GABRB2 is functionally linked, without direction, to [same complex] ARHGEF9, GABRA1, GABRA2, GABRA3, GABRA4, GABRA5, GABRA6, GABRG2, GABRG3, GABRQ.